Cyp17a1 (MGI:MGI:88586)
Organism: Mus musculus
Type: Gene Ontology causal activity model

Annotated activities:
- Cyp17a1 acts causally upstream of or within glucocorticoid biosynthetic process [direct assay: PMID 7588219]
- Cyp17a1 has steroid 17-alpha-monooxygenase activity [mutant phenotype: PMID 15169901]
Other statements:
- Cyp17a1 (located in axon (part of diencephalon internal capsule)) [direct assay: PMID 7588260]
- Cyp17a1 (located in mitochondrion (part of brain)) [high throughput direct assay: PMID 14651853]
- Cyp17a1 (located in mitochondrion (part of heart)) [high throughput direct assay: PMID 14651853]
- Cyp17a1 (located in mitochondrion (part of liver)) [high throughput direct assay: PMID 14651853]
- Cyp17a1 (located in mitochondrion (part of metanephros)) [high throughput direct assay: PMID 14651853]
- Cyp17a1 (located in neuronal cell body (part of cranial ganglion)) [direct assay: PMID 7588260]
- Cyp17a1 (located in neuronal cell body (part of dorsal root ganglion)) [direct assay: PMID 7588260]
- Cyp17a1 (located in neuronal cell body (part of sympathetic ganglion)) [direct assay: PMID 7588260]